Type: microRNA
Organism: Homo sapiens

Targets:
[this microRNA] represses the expression of ATP1B1 by post transcriptional regulation. PMID 22330642

Regulator: hsa-miR-29a-5p
Identifier: URS0000076995_9606